An enzyme

[Reaction]
(1) oleate + O2 = (8E,10S)-10-hydroperoxyoctadeca-8-enoate
(2) linoleate + O2 = (8E,10S,12Z)-10-hydroperoxyoctadeca-8,12-dienoate
(3) alpha-linolenate + O2 = (8E,10S,12Z,15Z)-10-hydroperoxyoctadeca-8,12,15-trienoate

[Reactions in KEGG]
(9Z)-Octadecenoic acid + Oxygen <=> (8E,10S)-10-Hydroperoxyoctadeca-8-enoate (R10576)
Linoleate + Oxygen <=> (8E,10S,12Z)-10-Hydroperoxyoctadeca-8,12-dienoate (R10577)
(9Z,12Z,15Z)-Octadecatrienoic acid + Oxygen <=> (8E,10S,12Z,15Z)-10-Hydroperoxyoctadeca-8,12,15-trienoate (R10578)

[Substrates]
oleate; O2; linoleate; alpha-linolenate

[Products]
(8E,10S)-10-hydroperoxyoctadeca-8-enoate; (8E,10S,12Z)-10-hydroperoxyoctadeca-8,12-dienoate; (8E,10S,12Z,15Z)-10-hydroperoxyoctadeca-8,12,15-trienoate

The enzyme described above: oleate 10S-lipoxygenase
EC 1.13.11.77
Class: Oxidoreductases > Acting on single donors with incorporation of molecular oxygen (oxygenases) > With incorporation of two atoms of oxygen
Systematic name: oleate:oxygen (10S)-oxidoreductase
Also called: 10S-DOX; (10S)-dioxygenase; 10S-dioxygenase

[Comment]
Binds Fe2+. The enzyme isolated from the bacterium Pseudomonas sp. 42A2 has similar activity with all the three Delta9 fatty acids. cf. EC 1.13.11.62, linoleate 10R-lipoxygenase.

[History]
EC 1.13.11.77 created 2013

[References]
Busquets M et al. Isolation and characterization of a lipoxygenase from Pseudomonas 42A2 responsible for the biotransformation of oleic acid into ( S )-( E )-10-hydroxy-8-octadecenoic acid. Antonie Van Leeuwenhoek 85:129-39 (2004) PMID:15028873
